CERCAM
Organism: Homo sapiens
Identifier: Q5T4B2
Protein name: Inactive glycosyltransferase 25 family member 3

Regulation collected from pathway and interaction resources:
ESR1 (Estrogen receptor) regulates transcription of CERCAM [HTRIdb; PMID 18414489]

Intercellular roles and location: cell adhesion, intracellular